Regulon: RhiR regulon
Species: Agrobacterium tumefaciens str. C58 (Cereon)
Database: RegPrecise 3
Biological process: Rhamnogalacturonides utilization
Effector: Rhamogalacturonate oligosaccharides
Regulator family: LacI
Regulator locus tag: Atu4556
Regulog: RhiR - Rhizobiales
Regulator type: Transcription factor
Size: 7 genes in 2 operons
Method: comparative genomics reconstruction; positions are relative to the first gene's start codon

Regulated operons:
- rhiL. Sites: TAATGAAATTATTTTCACGA at -171 (score 6.2); TTGTGAAAATGTTTTCATTG at -31 (score 6.2). Genes: rhiL (Atu4564): Putatuve rhamnogalacturonides ABC transporter, substrate-binding protein.
- rhiX-rhiN-pgl-rhiK-rhiG-rhiF. Sites: CAATGAAAACATTTTCACAA at -183 (score 6.2); TCGTGAAAATAATTTCATTA at -43 (score 6.2). Genes: rhiX (Atu4562): hypothetical protein; rhiN (Atu4561): Rhamnogalacturonyl hydrolase (EC 3.2.1.172); pgl (Atu4560): Polygalacturonase (EC 3.2.1.15); rhiK (Atu4559): Putatuve rhamnogalacturonides ABC transporter, ATP-binding protein; rhiG (Atu4558): Putatuve rhamnogalacturonides ABC transporter, permease component 2; rhiF (Atu4557): Putatuve rhamnogalacturonides ABC transporter, permease component 1.
